Type I collagen synthesis in the context of osteogenesis imperfecta
Organism: Homo sapiens. WikiPathways WP4786.
Classified as: osteogenesis imperfecta; disease pathway

Type I collagen — the major protein component of the extracellular matrix in bone, skin and tendon — is mainly secreted by osteoblasts, dermal fibroblasts and tenocytes. Despite the relatively simple structure of the collagen triple helix, the biosynthesis of type I procollagen is extremely complex, involving multiple steps and requiring an ensemble of proteins for post-translational modifications, folding, transport, secretion and quality control. The COL1A1 and COL1A2 transcripts are translated in the rough endoplasmic reticulum (rER), and the α(I)‑chains undergo a series of post-translational modifications. Helical prolines in position Y of the Gly-Xaa-Yaa repeat are hydroxylated in position C4 by prolyl 4‑hydroxylase 1 (P4H1), whereas specific prolines in the X positions are 3‑hydroxylated by P3H1 and P3H2. Some lysine residues are hydroxylated by lysyl hydroxylases (LH1 and LH2, encoded by PLOD1 and PLOD2 respectively), and glycosylation of hydroxylysines into galactosyl-hydroxylysine and glucosyl-galactosyl-hydroxylysine is catalysed by procollagen galactosyltransferase 1 and procollagen glucosyltransferase 1. After synthesis of the carboxy-terminal propeptide, it forms intra-chain disulfide bonds and remains attached to the rER membrane. Selection and association of the correct chains into a triple helix occur by diffusion of the C-propeptides attached to the rER membrane. A nucleus for triple helix formation is formed that staggers the chains in the correct order and initiates triple helix formation. Protein disulfide isomerase catalyses inter-chain disulfide bond formation, which stabilize the folding nucleus. Hydroxylation of proline residues and some lysine residues continues and triple helix formation proceeds from the C-terminal end towards the amino-terminal end. During this phase, 65 kDa FK506‑binding protein (FKBP65; encoded by FKBP10) and a complex formed by P3H1 — CRTAP– PPIase B (peptidyl-prolyl cis–trans isomerase B) — seem to play a crucial part. The complex is involved in the Hydroxylation of proline 986 of the collagen α1(I)-chain and α1(II)-chain and proline 707 of the α2(I)-chain, which are thought to be important for supramolecular assembly of collagen fibrils and to serve as binding sites for chaperones or small leucine-rich proteoglycans. Beyond its prolyl 3‑hydroxylase activity, the complex functions as a PPIase and chaperone for collagen folding. Indeed, the fast propagation of the triple helix requires the isomerization of cis peptide bonds that convert proline residues into trans configuration, mainly by PPIase B24. When most of the helix is folded, the N-propeptides associate and form the small triple helix within this domain. The newly formed triple helix is stabilized by serpin H1 (also known as HSP47; encoded by SERPINH1) and FKBP65. Further modifications occur during transport from the rER to the Golgi apparatus in special coat protein complex vesicles that contain melanoma inhibitory activity protein 3 (also known as TANGO1, encoded by MIA) and through the Golgi stack by cisternal maturation. Serpin H1 also has binding sites along the helical portion of the molecule and assists shuttling of folded collagen into the cis-Golgi. These biosynthetic steps depend on a proper rER environment (for example, optimal calcium levels and redox potential), and the quality-control mechanisms can lead to the activation of the unfolded protein response using the ER-associated degradation pathway or the autophagy-mediated lysosomal degradation system to eliminate molecules that were not properly folded. Once secreted, the propeptides of procollagen are cleaved by a disintegrin and metalloproteinase with thrombospondin motifs 2 (ADAMTS2) and bone morphogenetic protein 1 (BMP1) into mature type I collagen. This initiates collagen fibre formation and these fibrils are stabilized by crosslink formation, in which certain lysine and hydroxylysine residues in the triple helix and the  telopeptides are oxidized by lysyl oxidases and converted into allysine and hydroxyallysine. These residues then initially form divalent crosslinks that convert into mature trivalent pyridinoline and pyrrole crosslinks to stabilize the fibril structure in tissues.

Bone formation consists of the secretion of bone extracellular matrix components (mainly type I collagen) by osteoblasts. The unmineralized bone matrix (osteoid) subsequently becomes mineralized. In addition, osteoblasts and osteocytes release many cytokines, including receptor activator of nuclear factor-κB ligand (RANKL; also known as TNFSF11) and osteoprotegerin (OPG, encoded by TNFRSF11B), which regulate bone resorption by osteoclasts. RANKL acts on osteoclast precursor cells by binding to receptor activator of nuclear factor-κB (RANK; also known as TNFRSF11A) on their surface, thereby favouring their differentiation to osteoclasts. OPG, by interacting with RANKL, prevents the binding of RANKL to RANK. Some osteoblasts become embedded in the mineralized bone matrix and differentiate to osteocytes, which produce, among other factors, sclerostin, an inhibitor of the WNT pathway that is known to stimulate bone formation by stimulating osteoblast activity.

Linked with a dotted arrow to the GeneProduct nodes are diseases caused by mutation in the respective gene.

Adapted from [5]

Interactions:
- TMEM38B -> OMIM:615066 Osteogenesis Imperfecta, Type XIV (dashed line)
- K⁺ is linked to K⁺ (catalysed by TMEM38B)
- Ca²⁺ is linked to Ca²⁺ (catalysed by ITPR1)
- COL1A1 -> OMIM:166200 Osteogenesis imperfecta, type I; OMIM:166210 Osteogenesis imperfecta, type II; OMIM:259420 Osteogenesis imperfecta, type III; OMIM:166220 Osteogenesis imperfecta, type IV; OMIM:114000 Caffey disease (dashed line)
- COL1A1 => Modified alpha1 chain (catalysed by PLOD2, P4HA2, P4HA1, PLOD1, COLGALT1, P4HB)
- Modified alpha1 chain => alpha1 chain with chaperones (catalysed by SERPINH1)
- alpha1 chain with chaperones => Triple helix
- Triple helix => Stabilised triple helix (catalysed by SERPINH1, FKBP10)
- Stabilised triple helix => Triple helix (catalysed by MIA3)
- Triple helix -> Triple helix
- Triple helix => Mature type I collagen (catalysed by BMP1, ADAMTS2)
- Mature type I collagen => Stabilised fibrils (catalysed by LOX)
- COL1A2 -> OMIM:166210 Osteogenesis imperfecta, type II; OMIM:259420 Osteogenesis imperfecta, type III; OMIM:166220 Osteogenesis imperfecta, type IV (dashed line)
- COL1A2 => modified alpha2 chain (dashed line)
- modified alpha2 chain => Triple helix
- COL1A1 => alpha1 chain with chaperones (dashed line)
- alpha1 chain with chaperones => Triple helix (catalysed by CRTAP:P3H1:PPIB complex; PMID 17055431, 15044469, 19940144, 21670757)
- Regulatory Proteins => Regulatory proteins transported from ER membrane in times of ER stress (catalysed by CREB3L1)
- P4HB -> OMIM:112240 Cole-Carpenter syndrome 1 (dashed line)
- (MBTPS1, MBTPS2) cleaves Regulatory proteins transported from ER membrane in times of ER stress
- P3H1 -> OMIM:610915 Osteogenesis imperfecta, type VIII (dashed line)
- CRTAP -> OMIM:610682 Osteogenesis imperfecta, type VII (dashed line)
- MBTPS2 -> OMIM:301014 Osteogenesis imperfecta, type XIX (dashed line)
- CREB3L1 -> OMIM:616229 Osteogenesis imperfecta, type XVI (dashed line)
- PPIB -> OMIM:259440 Osteogenesis imperfecta, type IX (dashed line)
- BMP1 -> OMIM:614856 Osteogenesis imperfecta, type XIII (dashed line)
- PLOD1 -> OMIM:225400 Ehlers-Danlos syndrome, kyphoscoliotic type, 1 (dashed line)
- PLOD2 -> OMIM:609220 Bruck syndrome 2 (dashed line)
- SERPINH1 -> OMIM:613848 Osteogenesis imperfecta, type X (dashed line)
- FKBP10 -> OMIM:610968 Osteogenesis imperfecta, type XI; OMIM:259450 Bruck syndrome 1 (dashed line)
- SP7 -> osteoblast-specific transcription factor essential for bone development (dashed line)
- SP7 -> OMIM:613849 Osteogenesis imperfecta, type XII (dashed line)
- IFITM5 -> Unknown crucial role during bone mineralization, hypothesized interaction with PEDF (SERPINH1) (dashed line)
- IFITM5 -> OMIM:610967 Osteogenesis imperfecta, type V (dashed line)
- LRP5 -> OMIM:166710 Osteoporosis; OMIM:144750 Endosteal Hyperostosis, Autosomal Dominant; OMIM:259770 Osteoporosis-Pseudoglioma Syndrome (dashed line)
- TNFRSF11A -> OMIM:174810 Familial Expansile Osteolysis; OMIM:612301 Osteopetrosis, Autosomal Recessive 7; OMIM:224300 Dysosteosclerosis (dashed line)
- TNFRSF11A => Differentiation to osteoclasts
- TNFSF11 binds TNFRSF11B
- TNFSF11 -> OMIM:259710 Osteopetrosis, autosomal recessive 2 (dashed line)
- TNFRSF11B -> OMIM:239000 Paget disease of bone 5, juvenile-onset (dashed line)
- SERPINF1 -| WNT1
- SERPINF1 -> OMIM:613982 Osteogenesis imperfecta, type VI (dashed line)
- WNT1 binds FZD1:LRP6:LRP5 complex
- WNT1 -> OMIM:615220 Osteogenesis imperfecta, type XV (dashed line)
- FZD1:LRP6:LRP5 complex stimulates Osteoblast differentiation (bone formation)

Also drawn, without a connecting line: P3H2

Genes and proteins (33): CREB3L1, ITPR1, CRTAP, SP7, P4HA2, P4HA1, TNFRSF11B, TNFRSF11A, MBTPS1, FZD1, BMP1, TNFSF11, LRP6, PLOD2, ADAMTS2, PLOD1, WNT1, TMEM38B, LOX, SERPINH1, COL1A1, P3H1, LRP5, SERPINF1, MIA3, FKBP10, COL1A2, MBTPS2, COLGALT1, PPIB, P4HB, IFITM5, P3H2

Metabolites: K⁺, Ca²⁺

Diagram labels: Cytoplasm; Rough endoplasmic reticulum; Extracellular space; necessary for intracellular calcium flux and involved in cell differentiation; Collagen synthesis; Golgi apparatus; Alpha chains combined to form triple helix; Cleavage of propeptides of procollagen
References:
- Weis MA et al. (2010) Location of 3-hydroxyproline residues in collagen types I, II, III, and V/XI implies a role in fibril supramolecular assembly. J Biol Chem. PMID 19940144
- Marini JC et al. (2017) Osteogenesis imperfecta. Nat Rev Dis Primers. PMID 28820180
- Morello R et al. (2006) CRTAP is required for prolyl 3- hydroxylation and mutations cause recessive osteogenesis imperfecta. Cell. PMID 17055431
- Vranka JA et al. (2004) Prolyl 3-hydroxylase 1, enzyme characterization and identification of a novel family of enzymes. J Biol Chem. PMID 15044469
- Forlino A et al. (2011) New perspectives on osteogenesis imperfecta. Nat Rev Endocrinol. PMID 21670757